# 3alpha-hydroxy-5beta-cholanate:NAD+ oxidoreductase
KEGG reaction R04139

## Equation
Lithocholic acid + NAD+ <=> 3-Oxo-5beta-cholanate + NADH + H+

## Compounds
  NAD+ (C00003, C21H28N7O14P2)
  NADH (C00004, C21H29N7O14P2)
  H+ (C00080, H)
  3-Oxo-5beta-cholanate (C03070, C24H38O3)
  Lithocholic acid (C03990, C24H40O3)

## Substrate-product pairs
  NAD+ / NADH (RC00001)
  3-Oxo-5beta-cholanate / Lithocholic acid (RC00144)

## Enzymes
  3alpha-hydroxycholanate dehydrogenase (NAD+) (EC 1.1.1.52)

## Comment
  NADP+ (see R11145)

## Cross-references
  RHEA: 19588
